Queuine tRNA-ribosyltransferase (tgt, b0406, UniProt P0A847); also called Guanine insertion enzyme, tRNA-guanine transglycosylase

Organism: Escherichia coli K-12 MG1655
EC: 2.4.2.29
General function: Involved in queuine tRNA-ribosyltransferase activity
Specific function: Exchanges the guanine residue with 7-aminomethyl-7- deazaguanine in tRNAs with GU(N) anticodons (tRNA-Asp, -Asn, -His and -Tyr). After this exchange, a cyclopentendiol moiety is attached to the 7-aminomethyl group of 7-deazaguanine, resulting in the hypermodified nucleoside queuosine (Q) (7-(((4,5-cis- dihydroxy-2-cyclopenten-1-yl)amino)methyl)-7-deazaguanosine)

Reactions
7-Aminomethyl-7-carbaguanine + tRNA guanine => 7-aminomethyl-7-deazaguanosine34 in tRNA + Guanine
Guanine(34) in tRNA + Queuine => queuosine(34) in tRNA + Guanine
Guanine(34) in tRNA + 7-Aminomethyl-7-carbaguanine => 7-aminomethyl-7-carbaguanine(34) in tRNA + Guanine

Metabolites
7-Aminomethyl-7-carbaguanine; Guanine; Queuine

Gene Ontology
Function: catalytic activity; queuine tRNA-ribosyltransferase activity; transferase activity; transferase activity, transferring glycosyl groups; transferase activity, transferring pentosyl groups
Process: cellular macromolecule metabolic process; macromolecule metabolic process; metabolic process; ncRNA metabolic process; queuosine biosynthetic process; RNA metabolic process; tRNA metabolic process; tRNA modification; tRNA processing

References
PMID 9278503, PMID 7893665, PMID 9055203, PMID 8323579, PMID 2249673, PMID 2170107, PMID 16738553, PMID 7507921, PMID 8003468, PMID 1706703